Automatic matches of the figure's words to Homo sapiens gene names (unchecked): ST6GAL1, ST6GAL2, ST6GALNAC4, ST6GALNAC2, ST6GALNAC5, ST6GALNAC1, ST6GALNAC6, ST6GALNAC3, GNE, ST3GAL5, ST3GAL3, ST3GAL1, ST3GAL6, ST3GAL2, ST3GAL4, ST8SIA6, ST8SIA1, ST8SIA3, ST8SIA4, ST8SIA5, ST8SIA2, NANS, NANP, CMAS

Caption: The sialic acid metabolic pathway. The schematic shows the different enzymes involved and each step’s respective localization. Feedback inhibition by CMP-Neu5Ac on GNE is also shown. The CMAH that biosynthesizes Neu5Gc is highlighted in green (CMAH). The pathway is modified from the REACTOME sialic metabolic pathway []. Created with BioRender.com (accessed on 9 March 2022).
Paper: An Overview of the Importance and Value of Porcine Species in Sialic Acid Research. Oluwamayowa Joshua Ogun, et al. Biology (Basel). 2022 Jun;11(6):903. PMC9219854, F2
Pathway figure: Importance and Value of Porcine Species in Sialic Acid Research
